# PRKAB2
Organism: Homo sapiens

Complexes listed under this subunit:
1. 5'-AMP-activated protein kinase complex (AMPK): PRKAB2, PRKAG1, PRKAG2, PRKAB1 [Compleat; PMID 17012231]
2. PRKAA2-PRKAB2-PRKAG3 complex: PRKAB2, PRKAA2, PRKAG3 [CORUM, ComplexPortal; PMID 17038425, 25412657, 14755292, 30423971]
3. AMPK complex, alpha2-beta2-gamma2 variant: PRKAB2, PRKAA2, PRKAG2 [ComplexPortal, SPIKE; PMID 30423971, 25412657, 14755292]
4. PRKAA2-PRKAB2-PRKAG1 complex: PRKAB2, PRKAG1, PRKAA2 [CORUM, ComplexPortal, PDB; PMID 17038425, 30423971, 14755292, 29657085; PDB:6b2e]
5. HT_SC_Cluster70: PRKAB2, RTN2, RTN3, NAPSA, REN, CTSD, PGA4, PGA3, PGA5, CTSE, BACE1, RTN1, TCP11L2, TCP11, NXF2, RTN4, TCP11L1 [Compleat]